Menaquinone biosynthesis in Francisella tularensis subsp. tularensis (strain FSC 198)

Class: Quinol/quinone metabolism

Sub-pathway: menaquinol from 1,4-dihydroxy-2-naphthoate
Step 2 of 2: Ubiquinone/menaquinone biosynthesis C-methyltransferase UbiE, gene ubiE (FTF1296), UniProt Q14GU4, EC 2.1.1.163, 2.1.1.201
  a 2-demethylmenaquinol + S-adenosyl-L-methionine = a menaquinol + S-adenosyl-L-homocysteine + H(+) [RHEA:42640]
  a 2-methoxy-6-(all-trans-polyprenyl)benzene-1,4-diol + S-adenosyl-L-methionine = a 5-methoxy-2-methyl-3-(all-trans-polyprenyl)benzene-1,4-diol + S-adenosyl-L-homocysteine + H(+) [RHEA:28286]
  Function: Methyltransferase required for the conversion of demethylmenaquinol (DMKH2) to menaquinol (MKH2) and the conversion of 2-polyprenyl-6-methoxy-1,4-benzoquinol (DDMQH2) to 2-polyprenyl-3-methyl-6-methoxy-1,4-benzoquinol (DMQH2).
  Evidence for the pathway: by sequence model
